MNXR193359: fatty-acyl-CoA synthase system

Reaction: a 3-oxoicosanoyl-[acp domain within a fatty acid synthase] + H(+) + NADPH = a (3R)-3-hydroxyicosanoyl-[acp domain within a fatty acid synthase] + NADP(+)
Mass and charge balanced.
EC numbers: 2.3.1.86 (fatty-acyl-CoA synthase system)

The same reaction in each source database:
- MetaCyc RXN-21720: a (3R)-3-hydroxyicosanoyl-[acp domain within a fatty acid synthase] + NADP+ <= a 3-oxoicosanoyl-[acp domain within a fatty acid synthase] + NADPH + H+
